MIR25 (microRNA 25)
Signalling relations curated in SPIKE. Organism: Homo sapiens.

Downstream: MIR25 inhibits (-) MAP2K4. Western blot [Marasa 2009, PMID 19861690]
Downstream: MIR25 inhibits (-) BCL2L11 [Kan 2009, PMID 19422085] [Petrocca 2008, PMID 18328430]